3,5-dihydroxy-4'-methoxystilbene
Bos taurus, Comparative Toxicogenomics Database, MeSH C439024

3,5-dihydroxy-4'-methoxystilbene results in decreased activity of protein:
- POLD1 (PMID 11316812)
